Curated lipid reactions of one Homo sapiens enzyme (SwissLipids):

1. 1,2-dihexadecanoyl-sn-glycero-3-phosphocholine + H2O => 1-hexadecanoyl-sn-glycero-3-phosphocholine + hexadecanoate + H+ (RHEA:41224)
2. 1-hexadecanoyl-2-(9Z-octadecenoyl)-sn-glycero-3-phosphoethanolamine + H2O => 1-hexadecanoyl-sn-glycero-3-phosphoethanolamine + H+ + (9Z)-octadecenoate (RHEA:40912)
3. H2O + 1-hexadecanoyl-2-(9Z,12Z-octadecadienoyl)-sn-glycero-3-phosphoethanolamine => 1-hexadecanoyl-sn-glycero-3-phosphoethanolamine + (9Z,12Z)-octadecadienoate + H+ (RHEA:40816)
4. 1-hexadecanoyl-2-(9Z-octadecenoyl)-sn-glycero-3-phospho-(1'-sn-glycerol) + H2O => H+ + (9Z)-octadecenoate + 1-hexadecanoyl-sn-glycero-3-phospho-(1'-sn-glycerol) (RHEA:40920)
5. 1-hexadecanoyl-2-(9Z-octadecenoyl)-sn-glycero-3-phosphocholine + H2O => (9Z)-octadecenoate + H+ + 1-hexadecanoyl-sn-glycero-3-phosphocholine (RHEA:38780)
6. 1-hexadecanoyl-2-(4Z,7Z,10Z,13Z,16Z,19Z-docosahexaenoyl)-sn-glycero-3-phosphocholine + H2O => H+ + 1-hexadecanoyl-sn-glycero-3-phosphocholine + (4Z,7Z,10Z,13Z,16Z,19Z)-docosahexaenoate (RHEA:41232)
7. 1-hexadecanoyl-2-(5Z,8Z,11Z,14Z-eicosatetraenoyl)-sn-glycero-3-phosphoethanolamine + H2O => H+ + (5Z,8Z,11Z,14Z)-eicosatetraenoate + 1-hexadecanoyl-sn-glycero-3-phosphoethanolamine (RHEA:40432)
8. H2O + 1,2-dihexadecanoyl-sn-glycero-3-phospho-glycerol => hexadecanoate + H+ + 1-hexadecanoyl-sn-glycero-3-phospho-glycerol (RHEA:45473)
9. H2O + 1-hexadecanoyl-2-(9Z,12Z-octadecadienoyl)-sn-glycero-3-phosphocholine => H+ + (9Z,12Z)-octadecadienoate + 1-hexadecanoyl-sn-glycero-3-phosphocholine (RHEA:40812)
10. H2O + 1,2-di(9Z-octadecenoyl)-sn-glycero-3-phospho-(N-hexadecanoyl)-ethanolamine => H+ + 1-(9Z-octadecenoyl)-sn-glycero-3-phospho-(N-hexadecanoyl)-ethanolamine + (9Z)-octadecenoate (RHEA:45425)

Name of this entry: PLA2G2A (Phospholipase A2, membrane associated, P14555), Homo sapiens.